SRT1720
Homo sapiens, Comparative Toxicogenomics Database, MeSH C525422

SRT1720 results in increased activity of protein:
- CASP3, CASP7 (PMID 26055805)
- SIRT1 (PMID 20844277)

SRT1720 results in increased expression of protein:
- FGF21 (PMID 24184811)
- SIRT1 (PMID 26873845)

SRT1720 results in increased expression of mRNA:
- FGF21 (PMID 24184811)

SRT1720 results in decreased activity of protein:
- SIRT1 (PMID 24429678)

Interactions in context:
- SRT1720 inhibits the reaction [[INS protein co-treated with Glucose] results in increased expression of ACACA mRNA] (PMID 19724016)
- SRT1720 inhibits the reaction [TGFB2 protein results in increased expression of ACTA2 mRNA] (PMID 25707573)
- SRT1720 inhibits the reaction [Berberine results in increased expression of BAX protein] (PMID 26712469)
- SRT1720 inhibits the reaction [Cisplatin results in increased expression of BAX protein] (PMID 37497868)
- SRT1720 inhibits the reaction [Cisplatin results in decreased expression of BCL2 protein] (PMID 37497868)
- PPARGC1A protein affects the reaction [SRT1720 inhibits the reaction [Cisplatin results in increased expression of CXCL8 protein]] (PMID 37497868)
- SRT1720 inhibits the reaction [Cisplatin results in increased expression of CXCL8 protein] (PMID 37497868)
- SRT1720 inhibits the reaction [[INS protein co-treated with Glucose] results in increased expression of FASN mRNA] (PMID 19724016)
- SRT1720 inhibits the reaction [lead acetate results in increased expression of FASN protein] (PMID 34842334)
- SRT1720 inhibits the reaction [7,8-Dihydro-7,8-dihydroxybenzo(a)pyrene 9,10-oxide results in increased acetylation of HMGB1 protein] (PMID 37436145)
- SRT1720 inhibits the reaction [7,8-Dihydro-7,8-dihydroxybenzo(a)pyrene 9,10-oxide results in increased expression of HMGB1 mRNA] (PMID 37436145)
- SRT1720 inhibits the reaction [lipopolysaccharide, E coli O55-B5 results in increased secretion of HMGB1 protein] (PMID 25517228)
- SRT1720 inhibits the reaction [lead acetate results in increased expression of HMGCR protein] (PMID 34842334)
- NFE2L2 protein affects the reaction [SRT1720 inhibits the reaction [Cisplatin results in decreased expression of HMOX1 mRNA]] (PMID 37497868)
- PPARGC1A protein affects the reaction [SRT1720 inhibits the reaction [Cisplatin results in decreased expression of HMOX1 mRNA]] (PMID 37497868)
- SRT1720 inhibits the reaction [Cisplatin results in decreased expression of HMOX1 mRNA] (PMID 37497868)
- SRT1720 inhibits the reaction [7,8-Dihydro-7,8-dihydroxybenzo(a)pyrene 9,10-oxide results in increased expression of IL1B mRNA] (PMID 37436145)
- SRT1720 inhibits the reaction [7,8-Dihydro-7,8-dihydroxybenzo(a)pyrene 9,10-oxide results in increased secretion of IL1B protein] (PMID 37436145)
- SRT1720 inhibits the reaction [7,8-Dihydro-7,8-dihydroxybenzo(a)pyrene 9,10-oxide results in increased expression of IL6 mRNA] (PMID 37436145)
- SRT1720 inhibits the reaction [7,8-Dihydro-7,8-dihydroxybenzo(a)pyrene 9,10-oxide results in increased secretion of IL6 protein] (PMID 37436145)
- SRT1720 inhibits the reaction [[INS protein co-treated with Glucose] results in increased expression of SREBF1 mRNA] (PMID 19724016)
- PPARGC1A protein affects the reaction [SRT1720 inhibits the reaction [Cisplatin results in increased expression of MMP1 protein]] (PMID 37497868)
- SRT1720 inhibits the reaction [Cisplatin results in increased expression of MMP1 protein] (PMID 37497868)
- PPARGC1A protein affects the reaction [SRT1720 inhibits the reaction [Cisplatin results in increased expression of MMP13 protein]] (PMID 37497868)
- SRT1720 inhibits the reaction [Cisplatin results in increased expression of MMP13 protein] (PMID 37497868)
- SRT1720 inhibits the reaction [lead acetate results in increased phosphorylation of MTOR protein] (PMID 34842334)
- SRT1720 results in decreased expression of and results in decreased acetylation of MYC protein (PMID 26873845)
- SRT1720 inhibits the reaction [Berberine results in decreased expression of NAMPT protein] (PMID 26712469)
- NFE2L2 protein affects the reaction [SRT1720 inhibits the reaction [Cisplatin results in decreased expression of NQO1 mRNA]] (PMID 37497868)
- PPARGC1A protein affects the reaction [SRT1720 affects the reaction [Cisplatin results in decreased expression of and results in decreased phosphorylation of NFE2L2 protein]] (PMID 37497868)
- SRT1720 affects the reaction [Cisplatin results in decreased expression of and results in decreased phosphorylation of NFE2L2 protein] (PMID 37497868)
- PPARGC1A protein affects the reaction [SRT1720 inhibits the reaction [Cisplatin results in decreased expression of NQO1 mRNA]] (PMID 37497868)
- SRT1720 inhibits the reaction [Cisplatin results in decreased expression of NQO1 mRNA] (PMID 37497868)
- PPARGC1A protein affects the reaction [SRT1720 inhibits the reaction [Cisplatin results in increased expression of PTGS2 protein]] (PMID 37497868)
- SRT1720 inhibits the reaction [Cisplatin results in decreased expression of PPARGC1A protein] (PMID 37497868)
- SRT1720 inhibits the reaction [Cisplatin results in increased expression of PTGS2 protein] (PMID 37497868)
- SRT1720 inhibits the reaction [7,8-Dihydro-7,8-dihydroxybenzo(a)pyrene 9,10-oxide results in increased phosphorylation of RELA protein] (PMID 37436145)
- SRT1720 inhibits the reaction [7,8-Dihydro-7,8-dihydroxybenzo(a)pyrene 9,10-oxide results in decreased expression of SIRT1 protein] (PMID 37436145)
- SRT1720 inhibits the reaction [Berberine results in decreased expression of SIRT1 protein] (PMID 26712469)
- SRT1720 inhibits the reaction [lead acetate results in decreased expression of SIRT1 protein] (PMID 34842334)
- SRT1720 results in increased activity of and results in increased phosphorylation of SIRT1 protein (PMID 34216621)
- STK11 protein affects the reaction [SRT1720 results in increased activity of and results in increased phosphorylation of SIRT1 protein] (PMID 34216621)
- SRT1720 inhibits the reaction [lead acetate results in increased expression of SQSTM1 protein] (PMID 34842334)
- SRT1720 inhibits the reaction [lead acetate results in increased expression of SREBF1 protein] (PMID 34842334)
- SRT1720 inhibits the reaction [lead acetate results in increased expression of SREBF2 protein] (PMID 34842334)
- SRT1720 inhibits the reaction [7,8-Dihydro-7,8-dihydroxybenzo(a)pyrene 9,10-oxide results in increased expression of TLR4 mRNA] (PMID 37436145)
- SRT1720 inhibits the reaction [7,8-Dihydro-7,8-dihydroxybenzo(a)pyrene 9,10-oxide results in increased expression of TLR4 protein] (PMID 37436145)

Effects on cell and tissue processes:
- PPARGC1A protein affects the reaction [SRT1720 inhibits the reaction [Cisplatin results in increased apoptotic process]], in Chondrocytes, Cell Line, Transformed, Mitochondria (PMID 37497868)
- SRT1720 inhibits the reaction [Cisplatin results in increased apoptotic process], in Chondrocytes, Cell Line, Transformed, Mitochondria (PMID 37497868)
- PPARGC1A protein affects the reaction [SRT1720 inhibits the reaction [[Cisplatin affects ATP metabolic process] which results in decreased abundance of Adenosine Triphosphate]], in Chondrocytes, Cell Line, Transformed, Mitochondria (PMID 37497868)
- SRT1720 inhibits the reaction [[Cisplatin affects ATP metabolic process] which results in decreased abundance of Adenosine Triphosphate], in Chondrocytes, Cell Line, Transformed, Mitochondria (PMID 37497868)
- SRT1720 affects the reaction [Etoposide results in increased cell death], in Bone and Bones, Cell Line, Tumor (PMID 26055805)
- SRT1720 affects the reaction [Vincristine results in increased cell death], in Bone and Bones, Cell Line, Tumor (PMID 26055805)
- SRT1720 results in increased cell death, in Bone and Bones, Cell Line, Tumor (PMID 26055805)
- SRT1720 results in increased cell death, in Blood, Cell Line, Tumor (PMID 26873845)
- SRT1720 affects the reaction [Berberine promotes the reaction [Niacinamide results in decreased cell population proliferation]], in Hep G2 Cells (PMID 26712469)
- SRT1720 inhibits the reaction [Cisplatin results in decreased cellular metabolic process], in Chondrocytes, Cell Line, Transformed (PMID 37497868)
- NFE2L2 protein affects the reaction [SRT1720 inhibits the reaction [[Cisplatin affects glutathione metabolic process] which results in decreased abundance of Glutathione]], in Chondrocytes, Cell Line, Transformed (PMID 37497868)
- PPARGC1A protein affects the reaction [SRT1720 inhibits the reaction [[Cisplatin affects glutathione metabolic process] which results in decreased abundance of Glutathione]], in Chondrocytes, Cell Line, Transformed (PMID 37497868)
- SRT1720 inhibits the reaction [[Cisplatin affects glutathione metabolic process] which results in decreased abundance of Glutathione], in Chondrocytes, Cell Line, Transformed (PMID 37497868)
- SRT1720 inhibits the reaction [lead acetate results in increased lipid droplet formation], in Hep G2 Cells (PMID 34842334)
- PPARGC1A protein affects the reaction [SRT1720 inhibits the reaction [[Cisplatin affects regulation of mitochondrial membrane potential] which results in increased membrane depolarization]], in Chondrocytes, Cell Line, Transformed, Mitochondria (PMID 37497868)
- PPARGC1A protein affects the reaction [SRT1720 inhibits the reaction [Cisplatin results in increased membrane depolarization]], in Chondrocytes, Cell Line, Transformed, Mitochondria (PMID 37497868)
- SRT1720 inhibits the reaction [[Cisplatin affects regulation of mitochondrial membrane potential] which results in increased membrane depolarization], in Chondrocytes, Cell Line, Transformed, Mitochondria (PMID 37497868)
- SRT1720 inhibits the reaction [Cisplatin results in increased membrane depolarization], in Chondrocytes, Cell Line, Transformed, Mitochondria (PMID 37497868)
- PPARGC1A protein affects the reaction [SRT1720 inhibits the reaction [Cisplatin results in decreased mitochondrial DNA replication]], in Chondrocytes, Cell Line, Transformed, Mitochondria (PMID 37497868)
- SRT1720 inhibits the reaction [Cisplatin results in decreased mitochondrial DNA replication], in Chondrocytes, Cell Line, Transformed, Mitochondria (PMID 37497868)
- SRT1720 inhibits the reaction [ERCC6 gene mutant form results in increased positive regulation of cellular respiration], in Fibroblasts, Cell Line, Transformed (PMID 25440059)
- SRT1720 inhibits the reaction [lead acetate results in increased positive regulation of cholesterol import], in Hep G2 Cells (PMID 34842334)
- SRT1720 inhibits the reaction [[lead acetate results in increased positive regulation of cholesterol import] which results in increased abundance of Cholesterol], in Hep G2 Cells (PMID 34842334)
- SRT1720 inhibits the reaction [lead acetate results in increased protein lipidation involved in autophagosome assembly], in Hep G2 Cells (PMID 34842334)
- NFE2L2 protein affects the reaction [SRT1720 inhibits the reaction [[Cisplatin affects reactive oxygen species metabolic process] which results in increased abundance of Reactive Oxygen Species]], in Chondrocytes, Cell Line, Transformed (PMID 37497868)
- PPARGC1A protein affects the reaction [SRT1720 inhibits the reaction [[Cisplatin affects reactive oxygen species metabolic process] which results in increased abundance of Reactive Oxygen Species]], in Chondrocytes, Cell Line, Transformed (PMID 37497868)
- SRT1720 inhibits the reaction [[Cisplatin affects reactive oxygen species metabolic process] which results in increased abundance of Reactive Oxygen Species], in Chondrocytes, Cell Line, Transformed (PMID 37497868)
- PPARGC1A protein affects the reaction [SRT1720 inhibits the reaction [Cisplatin affects regulation of mitochondrial membrane potential]], in Chondrocytes, Cell Line, Transformed, Mitochondria (PMID 37497868)
- SRT1720 affects regulation of mitochondrial membrane potential, in Bone and Bones, Cell Line, Tumor (PMID 26055805)
- SRT1720 affects the reaction [Etoposide results in increased regulation of mitochondrial membrane potential], in Bone and Bones, Cell Line, Tumor (PMID 26055805)
- SRT1720 affects the reaction [Vincristine results in increased regulation of mitochondrial membrane potential], in Bone and Bones, Cell Line, Tumor (PMID 26055805)
- SRT1720 inhibits the reaction [Cisplatin affects regulation of mitochondrial membrane potential], in Chondrocytes, Cell Line, Transformed, Mitochondria (PMID 37497868)
- SRT1720 inhibits the reaction [lead acetate results in increased sequestering of triglyceride], in Hep G2 Cells (PMID 34842334)
- SRT1720 inhibits the reaction [[lead acetate results in increased sequestering of triglyceride] which results in increased abundance of Triglycerides], in Hep G2 Cells (PMID 34842334)
- NFE2L2 protein affects the reaction [SRT1720 inhibits the reaction [Cisplatin results in decreased superoxide dismutase activity]], in Chondrocytes, Cell Line, Transformed (PMID 37497868)
- PPARGC1A protein affects the reaction [SRT1720 inhibits the reaction [Cisplatin results in decreased superoxide dismutase activity]], in Chondrocytes, Cell Line, Transformed (PMID 37497868)
- SRT1720 inhibits the reaction [Cisplatin results in decreased superoxide dismutase activity], in Chondrocytes, Cell Line, Transformed (PMID 37497868)
